Glycerophospholipid metabolism in Ehrlichia sennetsu (strain ATCC VR-367 / Miyayama) (Neorickettsia sennetsu)

Class: Membrane lipid metabolism

Member: Glycerol-3-phosphate dehydrogenase [NAD(P)+], gene gpsA (NSE_0228), UniProt Q2GEH4, EC 1.1.1.94
  dihydroxyacetone phosphate + NADH + H(+) => sn-glycerol 3-phosphate + NAD(+) [RHEA:11092]
  dihydroxyacetone phosphate + NADPH + H(+) => sn-glycerol 3-phosphate + NADP(+) [RHEA:11096]
  Location: Cytoplasm
  Evidence for the pathway: by sequence model
